L-arginine biosynthesis in Komagataella pastoris (Yeast) (Pichia pastoris)

Class: Amino-acid biosynthesis

Sub-pathway: N(2)-acetyl-L-ornithine from L-glutamate
Step 1 of 4: Amino-acid acetyltransferase, mitochondrial, gene ARG2, UniProt Q595W7, EC 2.3.1.1
  L-glutamate + acetyl-CoA = N-acetyl-L-glutamate + CoA + H(+) [RHEA:24292]
  Location: Mitochondrion
